ent-Cassa-12,15-dien-2beta-ol + [Reduced NADPH---hemoprotein reductase] + Oxygen <=> ent-Cassa-12,15-diene-2beta,3beta-diol + [Oxidized NADPH---hemoprotein reductase] + H2O
KEGG reaction R11985

Equation:
ent-Cassa-12,15-dien-2beta-ol + [Reduced NADPH---hemoprotein reductase] + Oxygen <=> ent-Cassa-12,15-diene-2beta,3beta-diol + [Oxidized NADPH---hemoprotein reductase] + H2O

Compounds:
* H2O (C00001, H2O)
* Oxygen (C00007, O2)
* [Reduced NADPH---hemoprotein reductase] (C03024)
* [Oxidized NADPH---hemoprotein reductase] (C03161)
* ent-Cassa-12,15-dien-2beta-ol (C21827, C20H32O)
* ent-Cassa-12,15-diene-2beta,3beta-diol (C21829, C20H32O2)

Substrate-product pairs:
* ent-Cassa-12,15-dien-2beta-ol / ent-Cassa-12,15-diene-2beta,3beta-diol (RC01993)

Enzymes:
* ent-cassadiene hydroxylase (EC 1.14.14.69)

Comment:
* the second step of three-step reaction (see R11981, R11982+R11985+R11986)

Cross-references:
* RHEA: 55499
